PKC-mediated phosphorylation and activation of the MEK/ERK pathway as a mechanism of acquired trastuzumab resistance in HER2-positive breast cancer
PKC-mediated phosphorylation and activation of the MEK/ERK pathway as a mechanism of acquired trastuzumab resistance in HER2-positive breast cancer. Jeanesse Scerri, et al. Front Endocrinol (Lausanne). 2022;13:1010092. PMC9623415, F2

Pathways involved in JIMT-1 trastuzumab resistance (log2 FC normalized to SKBR3 signals). AFISimilarly expressed protein: light grey; antibody not available/poor performance: no fill; overexpressed total protein ≥ 1.5-fold (log2 FC ≥ 0.58): light orange; ≥ 2-fold: *; under-expressed total protein ≤0.67 (log2 FC ≤ -0.58): light green; ≤ 0.5-fold: *; overexpressed phosphosite ≥ 1.5-fold: orange; ≥ 2-fold: *; underexpressed phosphosite ≤ 0.67: green; ≤ 0.5-fold: *; predicted active protein: dark red outline; predicted inactive protein: dark blue outline.

Possible Homo sapiens genes, matched automatically to the figure's text: MTOR, CDK4, PDK1, AKT1, GSK3B, CTNNB1, CREB1
Possible Mus musculus genes, matched automatically to the figure's text: Mtor, Cdk4, Pdk1, Akt1, Gsk3b, Ctnnb1, ras, Creb1
